EC 1.1.5.4: malate dehydrogenase (quinone)

Other names: FAD-dependent malate dehydrogenase; malate dehydrogenase (acceptor); malate quinone oxidoreductase; MQO
Class: Oxidoreductases (EC 1.-.-.-) > Acting on the CH-OH group of donors (EC 1.1.-.-) > With a quinone or similar compound as acceptor (EC 1.1.5.-)
Reaction catalysed:
- (S)-malate + a quinone = a quinol + oxaloacetate
Rhea reactions: a menaquinone + (S)-malate = a menaquinol + oxaloacetate (RHEA:30095); (S)-malate + a quinone = a quinol + oxaloacetate (RHEA:46012)
Comments:
- Vitamin K and several other quinones can act as acceptors.
- Different from EC 1.1.1.37, EC 1.1.1.82 and EC 1.1.1.299.
- Formerly EC 1.1.99.16.
Cofactors recorded on its proteins: FAD (184)
Pathways recorded on its proteins:
- Carbohydrate metabolism; tricarboxylic acid cycle; oxaloacetate from (S)-malate (quinone route) (184)

Swiss-Prot proteins (184 in 169 organisms):
- Acinetobacter baumannii (strain AB0057): mqo (B7I894)
- Acinetobacter baumannii (strain AB307-0294): mqo (B7GYG6)
- Acinetobacter baumannii (strain ACICU): mqo (B2HV78)
- Acinetobacter baumannii (strain ATCC 17978 / DSM 105126 / CIP 53.77 / LMG 1025 / NCDC KC755 / 5377): mqo (A3M361)
- Acinetobacter baumannii (strain AYE): mqo (B0V946)
- Acinetobacter baylyi (strain ATCC 33305 / BD413 / ADP1): mqo (Q6FDG0)
- Actinobacillus pleuropneumoniae serotype 3 (strain JL03): mqo (B0BR13)
- Actinobacillus pleuropneumoniae serotype 5b (strain L20): mqo (A3N262)
- Actinobacillus pleuropneumoniae serotype 7 (strain AP76): mqo (B3H2E6)
- Agrobacterium fabrum (strain C58 / ATCC 33970) (Agrobacterium tumefaciens (strain C58)): mqo (Q8UH73)
- Azorhizobium caulinodans (strain ATCC 43989 / DSM 5975 / JCM 20966 / LMG 6465 / NBRC 14845 / NCIMB 13405 / ORS 571): mqo (A8I2M2)
- Bacillus anthracis: mqo (Q81P44)
- Bacillus anthracis (strain A0248): mqo (C3NZS9)
- Bacillus anthracis (strain CDC 684 / NRRL 3495): mqo (C3LEY8)
- Bacillus cereus (strain 03BB102): mqo (C1EYZ6)
- Bacillus cereus (strain AH187): mqo (B7HVJ1)
- Bacillus cereus (strain AH820): mqo (B7JSX2)
- Bacillus cereus (strain ATCC 10987 / NRS 248): mqo (Q735Z0)
- Bacillus cereus (strain ATCC 14579 / DSM 31 / CCUG 7414 / JCM 2152 / NBRC 15305 / NCIMB 9373 / NCTC 2599 / NRRL B-3711): mqo (Q81C25)
- Bacillus cereus (strain B4264): mqo (B7H655)
- Bacillus cereus (strain G9842): mqo (B7ILI6)
- Bacillus cereus (strain Q1): mqo (B9J484)
- Bacillus cereus (strain ZK / E33L): mqo (Q639Y8)
- Bacillus cytotoxicus (strain DSM 22905 / CIP 110041 / 391-98 / NVH 391-98): mqo (A7GQI9)
- Bacillus mycoides (strain KBAB4) (Bacillus weihenstephanensis): mqo (A9VJG1)
- Bacillus thuringiensis (strain Al Hakam): mqo (A0RFE8)
- Bacillus thuringiensis subsp. konkukian (strain 97-27): mqo (Q6HHE0)
- Baumannia cicadellinicola subsp. Homalodisca coagulata: mqo (Q1LU84)
- Blochmanniella floridana: mqo (Q7VRS0)
- Blochmanniella pennsylvanica (strain BPEN): mqo (Q492E3)
- Bordetella avium (strain 197N): mqo (Q2KX12)
- Bradyrhizobium diazoefficiens (strain JCM 10833 / BCRC 13528 / IAM 13628 / NBRC 14792 / USDA 110): mqo (Q89XM4)
- Brevibacillus brevis (strain 47 / JCM 6285 / NBRC 100599): mqo (C0Z9W8)
- Burkholderia cenocepacia (strain HI2424): mqo (A0AWY9)
- Burkholderia lata (strain ATCC 17760 / DSM 23089 / LMG 22485 / NCIMB 9086 / R18194 / 383): mqo (Q390Q5)
- Burkholderia orbicola (strain AU 1054): mqo (Q1BKI8)
- Campylobacter jejuni subsp. jejuni serotype O:2 (strain ATCC 700819 / NCTC 11168): mqo (P56954)
- Chromohalobacter israelensis (strain ATCC BAA-138 / DSM 3043 / CIP 106854 / NCIMB 13768 / 1H11) (Chromohalobacter salexigens): mqo (Q1QUD2)
- Citrobacter koseri (strain ATCC BAA-895 / CDC 4225-83 / SGSC4696): mqo (A8AE07)
- Clavibacter michiganensis subsp. michiganensis (strain NCPPB 382): mqo (A5CPE3)
- Clavibacter sepedonicus (Clavibacter michiganensis subsp. sepedonicus): mqo (B0RIH2)
- Corynebacterium aurimucosum (strain ATCC 700975 / DSM 44827 / CIP 107346 / CN-1) (Corynebacterium nigricans): mqo (C3PH30)
- Corynebacterium diphtheriae (strain ATCC 700971 / NCTC 13129 / Biotype gravis): mqo (Q6NGL9)
- Corynebacterium efficiens (strain DSM 44549 / YS-314 / AJ 12310 / JCM 11189 / NBRC 100395): mqo (Q8FP91)
- Corynebacterium glutamicum (strain ATCC 13032 / DSM 20300 / JCM 1318 / BCRC 11384 / CCUG 27702 / LMG 3730 / NBRC 12168 / NCIMB 10025 / NRRL B-2784 / 534): mqo (O69282)
- Corynebacterium glutamicum (strain R): mqo (A4QF08)
- Corynebacterium jeikeium (strain K411): mqo (Q4JV42)
- Cronobacter sakazakii (strain ATCC BAA-894) (Enterobacter sakazakii): mqo (A7MNG1)
- Enterobacter sp. (strain 638): mqo (A4WCM3)
- Escherichia coli (strain 55989 / EAEC): mqo (B7LAN4)
- Escherichia coli (strain ATCC 8739 / DSM 1576 / NBRC 3972 / NCIMB 8545 / WDCM 00012 / Crooks): mqo (B1IY62)
- Escherichia coli (strain K12 / DH10B): mqo (B1X8A6)
- Escherichia coli (strain K12 / MC4100 / BW2952): mqo (C4ZU53)
- Escherichia coli (strain K12): mqo (P33940)
- Escherichia coli (strain SE11): mqo (B6I1A8)
- Escherichia coli (strain SMS-3-5 / SECEC): mqo (B1LKV7)
- Escherichia coli (strain UTI89 / UPEC): mqo (Q1R9K7)
- Escherichia coli O127:H6 (strain E2348/69 / EPEC): mqo (B7UFM4)
- Escherichia coli O139:H28 (strain E24377A / ETEC): mqo (A7ZP32)
- Escherichia coli O157:H7: mqo (Q8XE45)
- Escherichia coli O157:H7 (strain EC4115 / EHEC): mqo (B5YX02)
- Escherichia coli O17:K52:H18 (strain UMN026 / ExPEC): mqo (B7N5H2)
- Escherichia coli O1:K1 / APEC: mqo (A1AD63)
- Escherichia coli O45:K1 (strain S88 / ExPEC): mqo (B7MFC3)
- Escherichia coli O6:H1 (strain CFT073 / ATCC 700928 / UPEC): mqo (Q8FFQ5)
- Escherichia coli O6:K15:H31 (strain 536 / UPEC): mqo (Q0TFN1)
- Escherichia coli O7:K1 (strain IAI39 / ExPEC): mqo (B7NN21)
- Escherichia coli O8 (strain IAI1): mqo (B7M5Q1)
- Escherichia coli O81 (strain ED1a): mqo (B7MXP1)
- Escherichia coli O9:H4 (strain HS): mqo (A8A273)
- Escherichia fergusonii (strain ATCC 35469 / DSM 13698 / CCUG 18766 / IAM 14443 / JCM 21226 / LMG 7866 / NBRC 102419 / NCTC 12128 / CDC 0568-73): mqo (B7LMB2)
- Exiguobacterium artemiae (strain DSM 17290 / CCUG 55495 / CIP 109462 / JCM 13490 / 255-15) (Exiguobacterium sibiricum): mqo (B1YG64)
- Exiguobacterium sp. (strain ATCC BAA-1283 / AT1b): mqo (C4L056)
- Flavobacterium johnsoniae (strain ATCC 17061 / DSM 2064 / JCM 8514 / BCRC 14874 / CCUG 350202 / NBRC 14942 / NCIMB 11054 / UW101) (Cytophaga johnsonae): mqo (A5FGX2)
- Flavobacterium psychrophilum (strain ATCC 49511 / DSM 21280 / CIP 103535 / JIP02/86): mqo (A6H0E6)
- Geobacillus kaustophilus (strain HTA426): mqo (Q5L055)
- Geobacillus sp. (strain WCH70): mqo (C5DAE0)
- Geobacillus thermodenitrificans (strain NG80-2): mqo (A4IMR6)
- Gluconobacter oxydans (strain 621H) (Gluconobacter suboxydans): mqo (Q5FP90)
- Granulibacter bethesdensis (strain ATCC BAA-1260 / CGDNIH1): mqo (Q0BTB0)
- Haemophilus ducreyi (strain 35000HP / ATCC 700724): mqo (Q7VPC3)
- Hahella chejuensis (strain KCTC 2396): mqo (Q2SF51)
- Halalkalibacterium halodurans (strain ATCC BAA-125 / DSM 18197 / FERM 7344 / JCM 9153 / C-125) (Bacillus halodurans): mqo (Q9Z9Q7)
- Helicobacter acinonychis (strain Sheeba): mqo (Q17VT7)
- Helicobacter hepaticus (strain ATCC 51449 / 3B1): mqo (Q7VFF6)
- Helicobacter pylori (strain ATCC 700392 / 26695) (Campylobacter pylori): mqo (O24913)
- Helicobacter pylori (strain HPAG1): mqo (Q1CV68)
- Helicobacter pylori (strain J99 / ATCC 700824) (Campylobacter pylori J99): mqo (Q9ZMY5)
- Helicobacter pylori (strain P12): mqo (B6JPI8)
- Klebsiella pneumoniae: mqo (O32719)
- Kocuria rhizophila (strain ATCC 9341 / DSM 348 / NBRC 103217 / DC2201): mqo (B2GFJ0)
- Leifsonia xyli subsp. xyli (strain CTCB07): mqo (Q6AGY2)
- Lysinibacillus sphaericus (strain C3-41): mqo (B1HNU2)
- Methylobacillus flagellatus (strain ATCC 51484 / DSM 6875 / VKM B-1610 / KT): mqo (Q1GXL1)
- Micrococcus luteus (strain ATCC 4698 / DSM 20030 / JCM 1464 / CCM 169 / CCUG 5858 / IAM 1056 / NBRC 3333 / NCIMB 9278 / NCTC 2665 / VKM Ac-2230) (Micrococcus lysodeikticus): mqo (C5CAA3)
- Mycobacterium bovis (strain ATCC BAA-935 / AF2122/97): mqo (P65420)
- Mycobacterium bovis (strain BCG / Pasteur 1173P2): mqo (A1KMJ5)
- Mycobacterium bovis (strain BCG / Tokyo 172 / ATCC 35737 / TMC 1019): mqo (C1AFW6)
- Mycobacterium marinum (strain ATCC BAA-535 / M): mqo (B2HJU4)
- Mycobacterium sp. (strain JLS): mqo (A3PY62)
- Mycobacterium sp. (strain KMS): mqo (A1UEQ5)
- Mycobacterium sp. (strain MCS): mqo (Q1BAA7)
- Mycobacterium tuberculosis (strain ATCC 25177 / H37Ra): mqo (A5U6K4)
- Mycobacterium tuberculosis (strain ATCC 25618 / H37Rv): mqo (P9WJP5)
- Mycobacterium tuberculosis (strain CDC 1551 / Oshkosh): mqo (P9WJP4)
- Mycolicibacterium gilvum (strain PYR-GCK) (Mycobacterium gilvum (strain PYR-GCK)): mqo (A4TCE3)
- Mycolicibacterium paratuberculosis (strain ATCC BAA-968 / K-10) (Mycobacterium paratuberculosis): mqo (Q73VU0)
- Mycolicibacterium smegmatis (strain ATCC 700084 / mc(2)155) (Mycobacterium smegmatis): mqo (A0QVL2)
- Mycolicibacterium vanbaalenii (strain DSM 7251 / JCM 13017 / BCRC 16820 / KCTC 9966 / NRRL B-24157 / PYR-1) (Mycobacterium vanbaalenii): mqo (A1T7G4)
- Neisseria gonorrhoeae (strain ATCC 700825 / FA 1090): mqo (Q5F5E9)
- Neisseria gonorrhoeae (strain NCCP11945): mqo (B4RQQ5)
- Neisseria meningitidis serogroup A / serotype 4A (strain DSM 15465 / Z2491): mqo (Q9JWK3)
- Neisseria meningitidis serogroup B (strain ATCC BAA-335 / MC58): mqo (Q9JXD7)
- Neisseria meningitidis serogroup C (strain 053442): mqo (A9M485)
- Neisseria meningitidis serogroup C / serotype 2a (strain ATCC 700532 / DSM 15464 / FAM18): mqo (A1KWH2)
- Oceanobacillus iheyensis (strain DSM 14371 / CIP 107618 / JCM 11309 / KCTC 3954 / HTE831): mqo (Q8CV11)
- Paenarthrobacter aurescens (strain TC1): mqo (A1R7M9)
- Parasynechococcus marenigrum (strain WH8102): mqo (Q7U5L7)
- Pectobacterium atrosepticum (strain SCRI 1043 / ATCC BAA-672) (Erwinia carotovora subsp. atroseptica): mqo (Q6D2L3)
- Pectobacterium carotovorum subsp. carotovorum (strain PC1): mqo (C6DAM1)
- Prochlorococcus marinus (strain AS9601): mqo (A2BPP7)
- Prochlorococcus marinus (strain MIT 9211): mqo (A9BE38)
- Prochlorococcus marinus (strain MIT 9215): mqo (A8G3D1)
- Prochlorococcus marinus (strain MIT 9301): mqo (A3PBD7)
- Prochlorococcus marinus (strain MIT 9303): mqo (A2CBH2)
- Prochlorococcus marinus (strain MIT 9312): mqo (Q31CB9)
- Prochlorococcus marinus (strain MIT 9313): mqo (Q7V8S6)
- Prochlorococcus marinus (strain MIT 9515): mqo (A2BV78)
- Prochlorococcus marinus (strain NATL1A): mqo (A2C0M6)
- Prochlorococcus marinus (strain NATL2A): mqo (Q46GZ7)
- Prochlorococcus marinus (strain SARG / CCMP1375 / SS120): mqo (Q7VDF8)
- Prochlorococcus marinus subsp. pastoris (strain CCMP1986 / NIES-2087 / MED4): mqo (Q7V2Q2)
- Proteus mirabilis (strain HI4320): mqo (B4F088)
- Pseudarthrobacter chlorophenolicus (strain ATCC 700700 / DSM 12829 / CIP 107037 / JCM 12360 / KCTC 9906 / NCIMB 13794 / A6) (Arthrobacter chlorophenolicus): mqo (B8HAT7)
- Pseudomonas aeruginosa (strain ATCC 15692 / DSM 22644 / CIP 104116 / JCM 14847 / LMG 12228 / 1C / PRS 101 / PAO1): mqo1 (Q9HYF4), mqo2 (Q9HVF1)
- Pseudomonas fluorescens: mqo (Q9S3Q5)
- Pseudomonas putida (strain ATCC 47054 / DSM 6125 / CFBP 8728 / NCIMB 11950 / KT2440): mqo1 (Q88PU7), mqo2 (Q88NF9), mqo3 (Q88IS4)
- Pseudomonas syringae pv. tomato (strain ATCC BAA-871 / DC3000): mqo (Q887Z4)
- Ralstonia nicotianae (strain ATCC BAA-1114 / GMI1000) (Ralstonia solanacearum): mqo (Q8XRL7)
- Renibacterium salmoninarum (strain ATCC 33209 / DSM 20767 / JCM 11484 / NBRC 15589 / NCIMB 2235): mqo (A9WQR6)
- Rhodococcus erythropolis (strain PR4 / NBRC 100887): mqo (C0ZY77)
- Rhodococcus jostii (strain RHA1): mqo (Q0S251)
- Rhodopseudomonas palustris (strain ATCC BAA-98 / CGA009): mqo (Q6NA55)
- Rhodopseudomonas palustris (strain TIE-1): mqo (B3QK65)
- Serratia proteamaculans (strain 568): mqo (A8GBY8)
- Shigella boydii serotype 18 (strain CDC 3083-94 / BS512): mqo (B2TV25)
- Shigella boydii serotype 4 (strain Sb227): mqo (Q31Z33)
- Shigella dysenteriae serotype 1 (strain Sd197): mqo (Q32I11)
- Shigella sonnei (strain Ss046): mqo (Q3YZZ7)
- Sodalis glossinidius (strain morsitans): mqo (Q2NS49)
- Staphylococcus aureus (strain COL): mqo1 (Q5HDJ0), mqo2 (Q5HCU5)
- Staphylococcus aureus (strain MRSA252): mqo1 (Q6GE66), mqo2 (Q6GDJ6)
- Staphylococcus aureus (strain MSSA476): mqo1 (Q6G6V5), mqo (Q6G669)
- Staphylococcus aureus (strain MW2): mqo1 (P65423), mqo2 (Q8NUM4)
- Staphylococcus aureus (strain Mu50 / ATCC 700699): mqo1 (P65421), mqo2 (P65424)
- Staphylococcus aureus (strain N315): mqo1 (P65422), mqo2 (P99115)
- Staphylococcus epidermidis (strain ATCC 12228 / FDA PCI 1200): mqo1 (Q8CN91), mqo2 (Q8CQ96), mqo3 (Q8CQE8), mqo4 (Q8CMY4)
- Staphylococcus epidermidis (strain ATCC 35984 / DSM 28319 / BCRC 17069 / CCUG 31568 / BM 3577 / RP62A): mqo1 (Q5HLN0), mqo2 (Q5HKN2), mqo3 (Q5HKD6), mqo4 (Q5HL19)
- Stenotrophomonas maltophilia (strain K279a): mqo (B2FSQ8)
- Synechococcus sp. (strain CC9605): mqo (Q3ALG7)
- Synechococcus sp. (strain CC9902): mqo (Q3AWX1)
- Synechococcus sp. (strain RCC307): mqo (A5GRE3)
- Tolumonas auensis (strain DSM 9187 / NBRC 110442 / TA 4): mqo (C4LEV7)
- Wigglesworthia glossinidia brevipalpis: mqo (Q8D1V2)
- Wolinella succinogenes (strain ATCC 29543 / DSM 1740 / CCUG 13145 / JCM 31913 / LMG 7466 / NCTC 11488 / FDC 602W) (Vibrio succinogenes): mqo (Q7MBG6)
- Xylella fastidiosa (strain 9a5c): mqo (Q9PET6)
- Xylella fastidiosa (strain M12): mqo (B0U4L2)
- Xylella fastidiosa (strain M23): mqo (B2I8R2)
- Xylella fastidiosa (strain Temecula1 / ATCC 700964): mqo (Q87AS0)
